SynGO synapse annotation of Epha4
Organism: Mus musculus
Type: Gene Ontology causal activity model
Rationale: Known ligands (ephrin-A1, ephrin-A3 and ephrin-B2) for EphA4 induce its phosphorylation. Adding a dimerized Fc fusion of the extracellular domain of ephrin-A3 caused spine length retraction, whereas EphA4 Fc moderately reduced spine width presumably due to a dominant-negative effect on endogenous EphA4 interactions (Fig. 2). Dendritic spines of CA1 pyramidal neurons are longer in P19-P21 EphA4 knockout mice, while spine density is normal (Fig. 4). Cells transfected with kinase-inactive EphA4 have longer spines in pyramidal neurons in slices (Fig. 6).. Experimental description: "slices from each mouse were divided among media"
Gene products: Epha4

Annotated activities:
1. activity of Epha4 [confocal microscopy, immunodetection assay, knockout, over expression analysis, pharmacological assay: PMID 12496762]
   part of: synapse pruning (occurs in glutamatergic synapse (part of hippocampal formation)) [PMID 12496762]